Organism: Rickettsia africae (strain ESF-5)

Sub-pathway: dUMP from dCTP (dUTP route)
Step 1 of 2: dCTP deaminase, gene dcd (RAF_ORF0095), UniProt C3PMB0, EC 3.5.4.13
  dCTP + H2O + H(+) = dUTP + NH4(+) [RHEA:22680]
  Function: Catalyzes the deamination of dCTP to dUTP.
  Evidence for the pathway: by sequence model
Step 2 of 2: Deoxyuridine 5'-triphosphate nucleotidohydrolase, gene dut (RAF_ORF0508), UniProt C3PNB9, EC 3.6.1.23
  dUTP + H2O = dUMP + diphosphate + H(+) [RHEA:10248]
  Cofactors: Mg(2+)
  Evidence for the pathway: by sequence model

Pathway: dUMP biosynthesis (pyrimidine metabolism) in Rickettsia africae (strain ESF-5).
